Thiocysteine
KEGG compound C01962
Also called: S-Mercapto-L-cysteine; L-Thiocysteine

Properties
Formula: C3H7NO2S2
Exact mass: 152.9918
Mol weight: 153.23

Reactions
L-Cystine + H2O <=> Pyruvate + Ammonia + Thiocysteine (R02408, EC 4.4.1.1, 4.4.1.13)

Pathways
Cysteine and methionine metabolism (map00270)
Metabolic pathways (map01100)

Cross-references
CAS: 5652-32-4
PubChem: 5063
ChEBI: 28839
PDB-CCD: CSS[PDBj]
J-GLOBAL: J2.365.199H
